Curated chemical-gene interactions, Comparative Toxicogenomics Database
Organism: Xenopus laevis

Effects on cell and tissue processes:
- the compound affects digestive tract morphogenesis, in Embryo, Nonmammalian, Intestines (PMID 38369735)
- the compound results in decreased mesenchymal to epithelial transition, in Embryo, Nonmammalian, Intestines (PMID 38369735)
- the compound results in increased negative regulation of cell population proliferation, in Embryo, Nonmammalian, Intestines (PMID 38369735)

Compound: Rotenone (MeSH D012402)
